EC 3.4.17.11: glutamate carboxypeptidase (BRENDA) (part 1 of 2)
Reaction: release of C-terminal glutamate residues from a wide range of N-acylating moieties, including peptidyl, aminoacyl, benzoyl, benzyloxycarbonyl, folyl and pteroyl groups
Class: Hydrolases > Acting on peptide bonds (peptidases) > Metallocarboxypeptidases
Synonyms: carboxypeptidase G, carboxypeptidase G1, carboxypeptidase G2, CPDG2, CPG2, folate hydrolase G2, glucarpidase, glutamate carboxypeptidase, glutamyl carboxypeptidase, N-pteroyl-L-glutamate hydrolase, pteroylmonoglutamic acid hydrolase G2

Protein in Pseudomonas sp.: studied in [Goldman 1967, Sherwood 1985, Lloyd 1991, Rowsell 1997, Niculescu-Duvaz 2003, Buchen 2005, Pedone 2006, Friedlos 2008, Jamin 2009]; gene CPG2 [Davies 2005]; cpg2 (P06621) [Goda 2009, Jamin 2014]
Natural substrates and products in Pseudomonas sp.: methotrexate + H2O -> 4-[(2,4-diamino-6-(pteridinyl)methyl)-methylamino]-benzoic acid + L-glutamate (related toxicity, overview, rapid inactivation of methotrexate by CPDG2, the product DAMPA is eliminated more raoidly than methotrexate; product: i.e. DAMPA) [Buchen 2005]; effects of carboxypeptidase G2 administration to patients with methotrexate-induce renal failure, overview [Buchen 2005]; (4-[bis(2-bromoethyl)amino]-3,5-difluorobenzoyl)-L-glutamic acid + H2O -> 4-[bis(2-bromoethyl)amino]-3,5-difluorobenzoic acid + L-glutamate (a difluorinated prodrug) [Davies 2005]; (4-[bis(2-iodoethyl)amino]-3,5-difluorobenzoyl)-L-glutamic acid + H2O -> 4-[bis(2-iodoethyl)amino]-3,5-difluorobenzoic acid + L-glutamate (a difluorinated prodrug) [Davies 2005]; enzyme is used in enzyme prodrug therapy to treat human breast cancer, the enzyme catalyzes the activation of the di- and trifluorinated prodrugs, overview [Davies 2005]; diethylstilbestrol-glutamate + H2O -> diethylstilbestrol + L-glutamate (the water soluble substrate can be used as a prodrug that is hydrolyzed to yield the active drug in an antibody directed enzyme prodrug therapy) [Pedone 2006]; specifically cleaves terminal glutamic acid amines [Pedone 2006]; CPG2 cleaves folic acid to pteroic acid and activates a range of bifunctional alkylating agent and antibiotic prodrugs [Friedlos 2008]
Substrates and products in Pseudomonas sp.: folic acid + H2O -> pteroic acid + glutamic acid [Goldman 1967, Sherwood 1985]; methotrexate + H2O -> 4-amino-4-deoxy-N10-methylpteroic acid + L-glutamate [Goldman 1967, Sherwood 1985, Goda 2009]; rapid hydrolysis occurs in linkages of the form RCO-Glu and RCO-Gln, whereas those of the form RCO-D-Glu (D-Glu-D-Glu and Z-D-Glu) are not attacked [Goldman 1967]; no hydrolysis of glutamate or glutamine lacking a free carboxyl alpha-carboxyl [Goldman 1967]; 5-formyltetrahydrofolic acid + H2O -> 5-formylpteroate + Glu [Sherwood 1985]; 5-methyltetrahydrofolate + H2O -> 5-methylpteroate + Glu [Sherwood 1985, Lloyd 1991]; 5-formyltetrahydrofolic acid + H2O -> 5-formylpteroate + Glu (i.e. leucovorin) [Lloyd 1991]; di-tert-butyl 4-[[2'-[N,N-bis(2''-chloroethyl)amino]phenyl]carbamoyloxymethyl]phenyloxycarbonyl-L-glutamic acid + H2O -> ? [Niculescu-Duvaz 2003]; diallyl 4-[N-[4'-bis(2''-chloroethyl)aminophenyl]-N-methylcarbamoyloxymethyl]phenylcarbamoyl-L-glutamic acid + H2O -> ? [Niculescu-Duvaz 2003]; diallyl 4-[[2'-[N,N-bis(2''-chloroethyl)amino]phenyl]carbamoyloxymethyl]phenylcarbamoyl-L-glutamic acid + H2O -> ? [Niculescu-Duvaz 2003]; (6R,S)-leucovorin + H2O -> N-(6R,S)-5-formyl-5,6,7,8-tetrahydropteroic acid + L-glutamate [Buchen 2005]; methotrexate + H2O -> 4-[(2,4-diamino-6-(pteridinyl)methyl)-methylamino]-benzoic acid + L-glutamate [Buchen 2005, Davies 2005]; (2-chloroethyl)-(2-(methylsulfoyloxyethyl)amino)aminobenzyl-L-glutamic acid + H2O -> (2-chloroethyl)-(2-(methylsulfoyloxyethyl)amino)aminobenzoic acid + L-glutamate (a prodrug) [Davies 2005]; (4-[bis(2-bromoethyl)amino]-2,3,5-trifluorobenzoyl)-L-glutamic acid + H2O -> 4-[bis(2-bromoethyl)amino]-2,3,5-trifluorobenzoic acid + L-glutamate (a trifluorinated prodrug) [Davies 2005]; (4-[bis(2-chloroethyl)amino]-2,3,5-trifluorobenzoyl)-L-glutamic acid + H2O -> 4-[bis(2-chloroethyl)amino]-2,3,5-trifluorobenzoic acid + L-glutamate (a trifluorinated prodrug) [Davies 2005]; (4-[bis(2-chloroethyl)amino]-3,5-difluorobenzoyl)-L-glutamic acid + H2O -> 4-[bis(2-chloroethyl)amino]-3,5-difluorobenzoic acid + L-glutamate (a difluorinated prodrug) [Davies 2005]; (4-[bis(2-iodoethyl)amino]-2,3,5-trifluorobenzoyl)-L-glutamic acid + H2O -> 4-[bis(2-iodoethyl)amino]-2,3,5-trifluorobenzoic acid + L-glutamate (a trifluorinated prodrug) [Davies 2005]; half-lives of prodrugs and drugs, overview [Davies 2005]; diethylstilbestrol-glutamate + H2O -> diethylstilbestrol + L-glutamate [Pedone 2006]
Substrates and products in Pseudomonas sp.: 3,5-difluoro-4-[bis(2-iodoethyl)amino]benzoic acid + H2O -> ? (cognate drug) [Friedlos 2008]; 3,5-difluoro-4-[bis(2-iodoethyl)amino]benzoyl-L-glutamic acid + H2O -> ? (prodrug activated by CPG2) [Friedlos 2008]; 3-fluoro-4-[bis(2-chloroethyl)amino]benzoyl-L-glutamic acid + H2O -> ? (prodrug activated by CPG2) [Friedlos 2008]; 4-[(2-chloroethyl)(2-methylsulphonyloxyethyl)amino]benzoic acid + H2O -> ? (cognate drug) [Friedlos 2008]; 4-[(2-chloroethyl)-(2-methylsulphonyloxyethyl)amino]benzoyl-L-glutamic acid + H2O -> ? (prodrug activated by CPG2) [Friedlos 2008]; 4-[bis(2-iodoethyl)-amino]-phenyloxycarbonyl-L-glutamic acid + H2O -> ? (prodrug activated by CPG2) [Friedlos 2008]; methotrexate + H2O -> ? (substrate in activity assay) [Friedlos 2008]; 3,5-difluorobenzoyl-L-glutamic acid + H2O -> 3,5-difluorobenzoic acid + L-glutamate [Jamin 2009]; 3,5-difluorobenzoyl-L-glutamate + H2O -> 3,5-difluorobenzoate + L-glutamate (product: chemical exchange saturation transfer magnetic resonance study, i.e. CEST-MR to monitor the release of glutamate. CEST-MR affords the detection of CPG2 activity in vitro and supports the translation of CEST-MRI to assess CPG2-based gene therapy in vivo) [Jamin 2014]
Metals and ions in Pseudomonas sp.: Zn2+ (required) [Goldman 1967, Davies 2005]; Zn2+ (contains 4 atoms of zinc per enzyme molecule, which are required for full activity) [Sherwood 1985]; Zn2+ (zinc metalloenzyme) [Lloyd 1991]; Zn2+ (each subunit of the dimer constists of a larger catalytic domain containing two zinc ions at the active site and a separate smaller domain that forms the dimer interface) [Rowsell 1997]; Zn2+ [Friedlos 2008, Jamin 2009]; Mg2+ inhibits the activity of the recombinant enzyme [Goda 2009]; Mn2+ inhibits the activity of the recombinant enzyme [Goda 2009]; Zn2+ (zinc dependant) [Goda 2009]
Inhibitors (-) in Pseudomonas sp.: Ac-Glu (inhibition of methotrexate hydrolysis) [Goldman 1967]; Ala-Glu (inhibition of methotrexate hydrolysis) [Goldman 1967]; Benzoyl-Glu (inhibition of methotrexate hydrolysis) [Goldman 1967]; Benzyloxycarbonyl-Glu (inhibition of methotrexate hydrolysis) [Goldman 1967]; Benzyloxycarbonyl-Gly-Glu (inhibition of methotrexate hydrolysis) [Goldman 1967]; Glu-Glu (inhibition of methotrexate hydrolysis) [Goldman 1967]; Gly-Glu (inhibition of methotrexate hydrolysis) [Goldman 1967]; His-Glu (inhibition of methotrexate hydrolysis) [Goldman 1967]; Ile-Glu (inhibition of methotrexate hydrolysis) [Goldman 1967]; Phe-Glu (inhibition of methotrexate hydrolysis) [Goldman 1967]; Tyr-Glu (inhibition of methotrexate hydrolysis) [Goldman 1967]; (4-[bis(2-chloroethyl)amino]-2,3,5,6-tetrafluorobenzoyl)-L-glutamic acid (prodrug, competitive inhibition) [Davies 2005]; (4-[bis(2-iodoethyl)amino]-2,3,5,6-tetrafluorobenzoyl)-L-glutamic acid (prodrug, competitive inhibition) [Davies 2005]; EDTA [Goda 2009]; Mg2+ inhibits the activity of the recombinant enzyme; Mn2+ inhibits the activity of the recombinant enzyme [Goda 2009]
KM in Pseudomonas sp.: 0.004 mM for folate [Sherwood 1985]; 0.008 mM for methotrexate [Sherwood 1985]; 0.034 mM for 5-methyltetrahydrofolate [Sherwood 1985]; 0.12 mM for 5-formyltetrahydrofolate [Sherwood 1985]; 0.00055 mM for diallyl 4-[[2'-[N,N-bis(2''-chloroethyl)amino]phenyl]carbamoyloxymethyl]phenylcarbamoyl-L-glutamic acid [Niculescu-Duvaz 2003]; 0.0013 mM for di-tert-butyl 4-[[2'-[N,N-bis(2''-chloroethyl)amino]phenyl]carbamoyloxymethyl]phenyloxycarbonyl-L-glutamic acid [Niculescu-Duvaz 2003]; 0.00605 mM for diallyl 4-[N-[4'-bis(2''-chloroethyl)aminophenyl]-N-methylcarbamoyloxymethyl]phenylcarbamoyl-L-glutamic acid [Niculescu-Duvaz 2003]; 0.0011 mM for (4-[bis(2-bromoethyl)amino]-2,3,5-trifluorobenzoyl)-L-glutamic acid (pH 7.3, 37 °C) [Davies 2005]; 0.0012 mM for (4-[bis(2-bromoethyl)amino]-3,5-difluorobenzoyl)-L-glutamic acid (pH 7.3, 37 °C) [Davies 2005]; 0.0017 mM for (4-[bis(2-chloroethyl)amino]-3,5-difluorobenzoyl)-L-glutamic acid (pH 7.3, 37 °C) [Davies 2005]; 0.0017 mM for (4-[bis(2-iodoethyl)amino]-3,5-difluorobenzoyl)-L-glutamic acid (pH 7.3, 37 °C) [Davies 2005]; 0.0026 mM for (4-[bis(2-chloroethyl)amino]-2,3,5-trifluorobenzoyl)-L-glutamic acid (pH 7.3, 37 °C) [Davies 2005]; 0.0028 mM for (4-[bis(2-iodoethyl)amino]-2,3,5-trifluorobenzoyl)-L-glutamic acid (pH 7.3, 37 °C) [Davies 2005]; 0.0034 mM for (2-chloroethyl)-(2-(methylsulfoyloxyethyl)amino)aminobenzyl-L-glutamic acid (pH 7.3, 37 °C) [Davies 2005]
kcat in Pseudomonas sp.: 2.9 s-1 for diallyl 4-[[2'-[N,N-bis(2''-chloroethyl)amino]phenyl]carbamoyloxymethyl]phenylcarbamoyl-L-glutamic acid [Niculescu-Duvaz 2003]; 5.5 s-1 for diallyl 4-[N-[4'-bis(2''-chloroethyl)aminophenyl]-N-methylcarbamoyloxymethyl]phenylcarbamoyl-L-glutamic acid [Niculescu-Duvaz 2003]; 220 s-1 for (4-[bis(2-iodoethyl)amino]-2,3,5-trifluorobenzoyl)-L-glutamic acid (pH 7.3, 37 °C) [Davies 2005]; 583 s-1 for (2-chloroethyl)-(2-(methylsulfoyloxyethyl)amino)aminobenzyl-L-glutamic acid (pH 7.3, 37 °C) [Davies 2005]; 732 s-1 for (4-[bis(2-chloroethyl)amino]-3,5-difluorobenzoyl)-L-glutamic acid (pH 7.3, 37 °C) [Davies 2005]; 825 s-1 for (4-[bis(2-bromoethyl)amino]-2,3,5-trifluorobenzoyl)-L-glutamic acid (pH 7.3, 37 °C) [Davies 2005]; 827 s-1 for (4-[bis(2-bromoethyl)amino]-3,5-difluorobenzoyl)-L-glutamic acid (pH 7.3, 37 °C) [Davies 2005]; 1150 s-1 for (4-[bis(2-iodoethyl)amino]-3,5-difluorobenzoyl)-L-glutamic acid (pH 7.3, 37 °C) [Davies 2005]; 1150 s-1 for (4-[bis(2-chloroethyl)amino]-2,3,5-trifluorobenzoyl)-L-glutamic acid (pH 7.3, 37 °C) [Davies 2005]
Specific activity in Pseudomonas sp.: 215 µmol/min/mg [Sherwood 1985]; 0.5 U/ml [Friedlos 2008]
Localisation in Pseudomonas sp.: extracellular [Jamin 2009]
Source tissue in Pseudomonas sp.: commercial preparation (recombinant enzyme) [Buchen 2005]; commercial preparation [Jamin 2009, Jamin 2014]
Subunits in Pseudomonas sp.: dimer (2 * 41800, SDS-PAGE) [Sherwood 1985]; homodimer [Friedlos 2008]
Molecular weight in Pseudomonas sp.: 41800 Da (2 * 41800, SDS-PAGE) [Sherwood 1985]; 83000 Da (gel filtration) [Sherwood 1985]; 42000 Da (monomer, determined by immunoblotting) [Friedlos 2008]; 83000 Da [Friedlos 2008]; 41000 Da (SDS-PAGE) [Goda 2009]
pH optimum in Pseudomonas sp.: 7.3 (assay at) [Davies 2005]
pH range in Pseudomonas sp.: 7.3 (assay at) [Pedone 2006]
Temperature optimum in Pseudomonas sp.: 37 °C (assay at) [Davies 2005]
Temperature range in Pseudomonas sp.: 37 °C (assay at) [Pedone 2006]
Stability in Pseudomonas sp.: activity can increase up to 30% if the enzyme at all stages of purification is stored at -20°C [Goldman 1967]
Storage in Pseudomonas sp.: -196°C, stable for several months [Goldman 1967]
Crystal structure in Pseudomonas sp.: hanging drop method, crystal structure at 2.5 A resolution [Rowsell 1997]
Cloning in Pseudomonas sp.: for expression in Salmonella typhimurium cells using the vector pTrc99A [Friedlos 2008]; overexpression of a codon-optimized gene in Escherichia coli, vector pET28a, the enzyme is expressed to about 60% of the total host protein and the purification of the recombinant His-tagged protein could be achieved in a single step by Ni2+ charged column chromatography [Goda 2009]
Purification in Pseudomonas sp.: large scale [Sherwood 1985]; strain RS-16 [Sherwood 1985, Lloyd 1991]; as His-tagged protein in a single step by Ni2+ charged column chromatography [Goda 2009]
Renaturation in Pseudomonas sp.: Refolding is initiated by rapid 25fold dilution of the denatured protein into refolding buffer (100 mM Tris-HCl, pH 8.5, containing 0.1 mM EDTA and 0.5 M arginine) [Goda 2009]
Application in Pseudomonas sp.: drug development (enzyme is used in enzyme prodrug therapy to treat human breast cancer, the enzyme catalyzes the activation of the di- and trifluorinated prodrugs) [Davies 2005]; medicine (enzyme is used in enzyme prodrug therapy to treat human breast cancer, the enzyme catalyzes the activation of the di- and trifluorinated prodrugs) [Davies 2005]; medicine (potential use in antibody directed enzyme prodrug therapy (ADEPT)) [Pedone 2006]; medicine (CPG2 possesses several properties that make it suitable for suicide gene therapy) [Friedlos 2008]; medicine (carboxypeptidase G2 is a bacterial enzyme that is currently employed in a range of targeted cancer chemotherapy strategies such as gene-directed enzyme prodrug therapy (GDEPT). These therapeutic strategies would benefit from robust imaging strategies that afford high spatial and temporal resolution images of the biodistribution of carboxypeptidase G2 activity. Employing dynamic nuclear polarization (DNP) and natural abundance 13C magnetic resonance spectroscopy (MRS), the carboxypeptidase G2-mediated conversion of a novel hyperpolarized reporter probe 3,5-difluorobenzoyl-L-glutamic acid to 3,5-difluorobenzoic acid and L-glutamic acid is observed in vitro. The potential for translation in vivo will primarily depend on the 13C relaxation times and this appears to be an important limiting factor in the case of 3,5-difluorobenzoyl-L-glutamic acid) [Jamin 2009]; medicine (glutamate chemical exchange saturation transfer magnetic resonance imaging GluCEST-MRI is an attractive method for metabolic imaging of glutamate. The change in glutamate concentration measured with GluCEST MRI could provide a noninvasive biomarker of carboxypeptidase G2 activity, in addition to acting as a surrogate for prodrug activation and the concentration of activated drug in the tumor) [Jamin 2014]
Names used in Pseudomonas sp.: carboxypeptidase G2 [Buchen 2005, Davies 2005, Pedone 2006, Friedlos 2008, Jamin 2009, Goda 2009, Jamin 2014]; CPDG2 [Buchen 2005]; CPG2 [Davies 2005, Pedone 2006, Friedlos 2008, Jamin 2009, Goda 2009]; glucarpidase [Goda 2009]

Protein in Pseudomonas sp. RS-16: cpg2 (P06621) [Al-Qahtani 2019, Jeyaharan 2018, Sadeghian 2018]
Substrates and products in Pseudomonas sp. RS-16: methotrexate + H2O -> 4-[(2,4-diamino-6-(pteridinyl)methyl)-methylamino]-benzoic acid + L-glutamate [Al-Qahtani 2019, Jeyaharan 2018, Sadeghian 2018]; folic acid + H2O -> pteroic acid + glutamic acid [Jeyaharan 2018]
Inhibitors (-) in Pseudomonas sp. RS-16: (2R)-2-[(3-aminonaphthalene-2-carbonyl)amino]pentanedioic acid (CP06) [Jeyaharan 2018]; (2R)-2-[[3-(2-methylpropanamido)naphthalene-2-carbonyl]amino]pentanedioic acid (CP67) [Jeyaharan 2018]
IC50 in Pseudomonas sp. RS-16: 0.068 mM for (2R)-2-[(3-aminonaphthalene-2-carbonyl)amino]pentanedioic acid (pH 7.3, 37°C) [Jeyaharan 2018]; 0.113 mM for (2R)-2-[[3-(2-methylpropanamido)naphthalene-2-carbonyl]amino]pentanedioic acid (pH 7.3, 37°C) [Jeyaharan 2018]
KM in Pseudomonas sp. RS-16: 62.68 mM for methotrexate (pH 7.3, 37°C, mutant enzyme I100T) [Al-Qahtani 2019]; 71.38 mM for methotrexate (pH 7.3, 37°C, mutant enzyme G123S) [Al-Qahtani 2019]; 82.41 mM for methotrexate (pH 7.3, 37°C, mutant enzyme T329A) [Al-Qahtani 2019]; 171.7 mM for methotrexate (pH 7.3, 37°C, wild-type enzyme) [Al-Qahtani 2019]
kcat in Pseudomonas sp. RS-16: 24.83 s-1 for methotrexate (pH 7.3, 37°C, wild-type enzyme) [Al-Qahtani 2019]; 26.11 s-1 for methotrexate (pH 7.3, 37°C, mutant enzyme I100T) [Al-Qahtani 2019]; 26.93 s-1 for methotrexate (pH 7.3, 37°C, mutant enzyme T329A) [Al-Qahtani 2019]; 27.21 s-1 for methotrexate (pH 7.3, 37°C, mutant enzyme G123S) [Al-Qahtani 2019]
Variants in Pseudomonas sp. RS-16: G123S (the variant has increased catalytic efficiency relative to wild type enzyme. The mutant enzyme has higher alpha-helical content relative to the wild type enzyme) [Al-Qahtani 2019]; I100T (the variant has increased catalytic efficiency relative to wild type enzyme. The mutant enzyme has higher alpha-helical content relative to the wild type enzyme) [Al-Qahtani 2019]; T239A (the variant has increased catalytic efficiency relative to wild type enzyme. The mutant enzyme has higher alpha-helical content relative to the wild type enzyme) [Al-Qahtani 2019]; D141A (substitution leads to a decrease in expression level (compared to wild type). Melting temperature is 53.2°C, compared to 60.4°C for wild-type enzyme) [Jeyaharan 2018]; E175A (substitution leads to a decrease in expression level (compared to wild type). Melting temperature is 71.4°C, compared to 60.4°C for wild-type enzyme. Mutation abolishes activity against methotrexate) [Jeyaharan 2018]; E200A (substitution leads to a decrease in expression level (compared to wild type). Melting temperature is 64.3°C, compared to 60.4°C for wild-type enzyme) [Jeyaharan 2018]; H112A (substitution leads to a high decrease in expression level (compared to wild type). Melting temperature is 28.2°C, compared to 60.4°C for wild-type enzyme) [Jeyaharan 2018]; H385A (substitution leads to a low decrease in expression level (compared to wild type). Melting temperature is 55.1°C, compared to 60.4°C for wild-type enzyme) [Jeyaharan 2018]; K208A (substitution leads to a high decrease in expression level (compared to wild type). Melting temperature is 53.4°C, compared to 60.4°C for wild-type enzyme. Mutation abolishes activity against methotrexate) [Jeyaharan 2018]; S210A (substitution leads to a high decrease in expression level (compared to wild type). Melting temperature is 54.4C, compared to 60.4°C for wild-type enzyme. Mutation abolishes activity against methotrexate) [Jeyaharan 2018]; T357A (substitution leads to a decrease in expression level (compared to wild type). Melting temperature is 55.4°C, compared to 60.4°C for wild-type enzyme. Mutation abolishes activity against methotrexate) [Jeyaharan 2018]
Subunits in Pseudomonas sp. RS-16: x * 52000, SDS-PAGE [Jeyaharan 2018]
Molecular weight in Pseudomonas sp. RS-16: 52000 Da (SDS-PAGE) [Jeyaharan 2018]
Thermal stability in Pseudomonas sp. RS-16: 28.2 °C (melting temperature of mutant enzyme H112A) [Jeyaharan 2018]; 53.2 °C (melting temperature of mutant enzyme D141A) [Jeyaharan 2018]; 53.4 °C (melting temperature of mutant enzyme K208A) [Jeyaharan 2018]; 54.4 °C (melting temperature of mutant enzyme S210A) [Jeyaharan 2018]; 55.1 °C (melting temperature of mutant enzyme H385A) [Jeyaharan 2018]; 55.4 °C (melting temperature of mutant enzyme T357A) [Jeyaharan 2018]; 60.4 °C (melting temperature of wild-type enzyme) [Jeyaharan 2018]; 64.3 °C (melting temperature of mutant enzyme E200A) [Jeyaharan 2018]; 71.4 °C (melting temperature of mutant enzyme E175A) [Jeyaharan 2018]
Cloning in Pseudomonas sp. RS-16: expression in Escherichia coli BL21(DE3) [Al-Qahtani 2019, Jeyaharan 2018]
Application in Pseudomonas sp. RS-16: diagnostics (the enzyme is used in targeted cancer strategies such as antibody-directed enzyme prodrug therapy) [Al-Qahtani 2019]; medicine (the enzyme is used in drug detoxification when cancer patients have excessive levels of the anti-cancer agent methotrexate) [Al-Qahtani 2019]; pharmacology (the enzyme is used in antibody directed enzyme prodrug therapy to catalyse the formation of an active drug from an inert prodrug. Free carboxypeptidase G2 in the bloodstream must be inhibited before administration of the prodrug in order to avoid a systemic reaction in the patient) [Jeyaharan 2018]; medicine (side effects of methotrexate especially hepatotoxicity limits clinical applications of this anticancer agent. Carboxypeptidase G2 fused to the transactivator transduction domain (TAT) is administrated for the treatment of elevated plasma concentrations of methotrexate. TAT-CPG2 significantly prevents methotrexate-induced oxidative stress by decreasing the formation of reactive oxygen species (ROS) and increasing the content of glutathione (GSH) and catalase activity. Both native and denatured TAT-carboxypeptidase G2 strongly protect HepG2 cells against methotrexate-induced oxidative stress and apoptosis. Intracellular delivery of carboxypeptidase G2 might provide a new therapeutic strategy for protecting against methotrexate mediated cytotoxicity) [Sadeghian 2018]
Names used in Pseudomonas sp. RS-16: carboxypeptidase G2 [Al-Qahtani 2019, Jeyaharan 2018, Sadeghian 2018]; CPG2 [Al-Qahtani 2019, Jeyaharan 2018, Sadeghian 2018]; glucarpidase [Al-Qahtani 2019]

Protein in Pseudomonas stutzeri: studied in [McCullough 1971]
Substrates and products in Pseudomonas stutzeri: 4-amino-N10-methylpteroylaspartic acid + H2O -> 4-amino-N10-methylpteroate + Asp [McCullough 1971]; 4-aminobenzoyl-L-glutamic acid + H2O -> 4-aminobenzoate + glutamate [McCullough 1971]; 4-aminopteroylaspartic acid + H2O -> 4-aminopteroate + Asp [McCullough 1971]; 4-aminopteroylglutamic acid + H2O -> 4-aminopteroate + Glu (i.e. aminopterin) [McCullough 1971]; 5-formyltetrahydrofolic acid + H2O -> 5-formylpteroate + Glu (i.e. leucovorin) [McCullough 1971]; 5-methyltetrahydrofolate + H2O -> 5-methylpteroate + Glu [McCullough 1971]; alpha-L-glutamyl-L-glutamic acid + H2O -> L-Glu + L-Glu [McCullough 1971]; aminopterin + H2O -> ? [McCullough 1971]; benzoyl-L-glutamic acid + H2O -> benzoate + glutamate [McCullough 1971]; dihydrofolic acid + H2O -> dihydropteroic acid + Glu [McCullough 1971]; folic acid + H2O <=> pteroic acid + glutamic acid (i.e. pteroyl-L-glutamic acid) [McCullough 1971]; folic acid + H2O <=> pteroic acid + glutamic acid (equilibrium lies far towards hydrolysis) [McCullough 1971]; folic acid + H2O <=> pteroic acid + glutamic acid (no activity with pteroyl-D-glutamic acid) [McCullough 1971]; gamma-L-glutamyl-L-glutamic acid + H2O -> L-Glu + L-Glu [McCullough 1971]; glycyl-L-glutamic acid + H2O -> glycine + glutamate [McCullough 1971]; L-tyrosyl-L-glutamic acid + H2O -> tyrosine + glutamate [McCullough 1971]; methotrexate + H2O -> 4-amino-4-deoxy-N10-methylpteroic acid + L-glutamate (i.e. amethopterin) [McCullough 1971]; hydrolyzes the COOH-terminal glutamate of oligopeptides and N-benzyloxycarbonyl glutamates [McCullough 1971]; lesser activity against aspartate COOH-terminal peptide linkages [McCullough 1971]; N-benzyloxycarbonyl-L-aspartic acid + H2O -> benzyl carbonate + L-Asp [McCullough 1971]; N-benzyloxycarbonyl-L-glutamic acid + H2O -> benzyl carbonate + L-Glu (no activity with D-glutamic acid) [McCullough 1971]; N-benzyloxycarbonyl-L-glutamine + H2O -> benzyl carbonate + L-Gln [McCullough 1971]; pteroyl-gamma,gamma-triglutamate + H2O -> ? [McCullough 1971]
Metals and ions in Pseudomonas stutzeri: Zn2+ (is the only heavy metal ion capable of restoring full activity when the endogenous metal is removed by incubation with the chelating resin) [McCullough 1971]
Inhibitors (-) in Pseudomonas stutzeri: 4-Aminopteroylaspartic acid (hydrolysis of 4-amino-N10-methylpteroylglutamic acid) [McCullough 1971]; L-aspartic acid (weak inhibition of hydrolysis of 4-amino-N10-methylpteroylglutamic acid) [McCullough 1971]; L-Glutamic acid (hydrolysis of 4-amino-N10-methylpteroylglutamic acid, no inhibition by D-glutamic acid) [McCullough 1971]; N-Benzyloxycarbonyl glutamic acid (hydrolysis of 4-amino-N10-methylpteroylglutamic acid) [McCullough 1971]; N-Benzyloxycarbonylaspartic acid (hydrolysis of 4-amino-N10-methylpteroylglutamic acid) [McCullough 1971]
KM in Pseudomonas stutzeri: 0.0011 mM for pteroylglutamic acid [McCullough 1971]; 0.0039 mM for methotrexate [McCullough 1971]; 0.0083 mM for aminopterin [McCullough 1971]; 0.0129 mM for 5-methyltetrahydrofolic acid [McCullough 1971]; 0.0181 mM for 5-formyltetrahydrofolic acid [McCullough 1971]; 0.104 mM for 4-aminopteroylaspartate [McCullough 1971]; 0.58 mM for 4-amino-N10-methylpteroylaspartate [McCullough 1971]
Specific activity in Pseudomonas stutzeri: 725 µmol/min/mg [McCullough 1971]
Subunits in Pseudomonas stutzeri: dimer (2 * 46000, SDS-PAGE) [McCullough 1971]
Molecular weight in Pseudomonas stutzeri: 46000 Da (2 * 46000, SDS-PAGE) [McCullough 1971]; 92000 Da (gel filtration) [McCullough 1971]
pH optimum in Pseudomonas stutzeri: 6.3-7.3 [McCullough 1971]
Storage in Pseudomonas stutzeri: -20°C, 0.01 M Tris-chloride buffer, pH 7.3, 0.01 mM ZnCl2, stable for several months [McCullough 1971]; 4°C, 0.01 M Tris-chloride buffer, pH 7.3, 0.01 mM ZnCl2, stable for 2 to 3 weeks [McCullough 1971]

Protein in Flavobacterium sp.: studied in [Albrecht 1978]
Substrates and products in Flavobacterium sp.: 2,4-dihydroxypteroyl-L-glutamic acid + H2O -> 2,4-dihydroxypteroate + L-Glu [Albrecht 1978]; 4-aminopteroylglutamic acid + H2O -> 4-aminopteroate + Glu (i.e. aminopterin) [Albrecht 1978]; 5-formyltetrahydrofolic acid + H2O -> 5-formylpteroate + Glu (i.e. leucovorin) [Albrecht 1978]; 5-methyltetrahydrofolate + H2O -> 5-methylpteroate + Glu (weak) [Albrecht 1978]; folic acid + H2O -> pteroic acid + glutamic acid [Albrecht 1978]; methotrexate + H2O -> 4-amino-4-deoxy-N10-methylpteroic acid + L-glutamate [Albrecht 1978]; releases the carboxy-terminal glutamyl moiety of derivatives of pteroyl-mono-L-glutamic acid [Albrecht 1978]; substituents on N5 of the pteridine ring decrease the velocity of hydrolysis [Albrecht 1978]
Metals and ions in Flavobacterium sp.: Ca2+ (weak activator in absence of EDTA) [Albrecht 1978]; Zn2+ (weak activator in absence of EDTA) [Albrecht 1978]
Inhibitors (-) in Flavobacterium sp.: 2-mercaptoethanol [Albrecht 1978]; citrate [Albrecht 1978]; CoCl2 [Albrecht 1978]; DTT [Albrecht 1978]; EDTA (Ca2+, Co2+, Mg2+ and Zn2+ reverse inhibition) [Albrecht 1978]; L-Glutamic acid (weak) [Albrecht 1978]; potassium ascorbate (1 mM: harmless, 3 mM: strong inhibition) [Albrecht 1978]; Pteroic acid [Albrecht 1978]; ZnCl2 [Albrecht 1978]
Specific activity in Flavobacterium sp.: 39.43 µmol/min/mg [Albrecht 1978]
Molecular weight in Flavobacterium sp.: 53000 Da (gel filtration) [Albrecht 1978]
pH optimum in Flavobacterium sp.: 6-8 (hydrolysis of 5-methyltetrahydrofolate, phosphate buffer) [Albrecht 1978]; 6.5-6.8 (hydrolysis of leucoverin, phosphate buffer) [Albrecht 1978]; 7-7.5 [Albrecht 1978]; 7-8 (hydrolysis of 5-methyltetrahydrofolate, Tris buffer) [Albrecht 1978]; 7.2 (hydrolysis of methotrexate, folic acid) [Albrecht 1978]; 7.5-8 (hydrolysis of leucoverin, Tris buffer) [Albrecht 1978]
Temperature optimum in Flavobacterium sp.: 30 °C (with methotrexate and 5-methyltetrahydrofolate as substrates, the reaction proceeds equally well between 30°C and 42°C) [Albrecht 1978]
Thermal stability in Flavobacterium sp.: 4 °C (half-life: 4 h) [Albrecht 1978]; 25 °C (half-life: 90 min) [Albrecht 1978]; 37 °C (half-life: 45 min) [Albrecht 1978]
Stability in Flavobacterium sp.: bovine albumin stabilizes against heat inactivation [Albrecht 1978]
Storage in Flavobacterium sp.: -20°C, stable for 1 year [Albrecht 1978]

References:
[McCullough 1971] McCullough, J.L.; Chabner, B.A.; Bertino, J.R. Purification and properties of carboxypeptidase G 1 (1971), J. Biol. Chem., 246, 7207-7213.
[Goldman 1967] Goldman, P.; Levy, C.C. Carboxypeptidase G: purification and properties (1967), Proc. Natl. Acad. Sci. USA, 58, 1299-1306.
[Albrecht 1978] Albrecht, A.M.; Boldizsar, E.; Hutchinson, D.J. Carboxypeptidase displaying differential velocity in hydrolysis of methotrexate, 5-methyltetrahydrofolic acid, and leucovorin (1978), J. Bacteriol., 134, 506-513.
[Sherwood 1985] Sherwood, R.F.; Melton, R.G.; Alwan, S.M.; Hughes, P. Purification and properties of carboxypeptidase G2 from Pseudomonas sp. strain RS-16. Use of a novel triazine dye affinity method (1985), Eur. J. Biochem., 148, 447-453.
[Lloyd 1991] Lloyd, L.F.; Collyer, C.A.; Sherwood, R.F. Crystallization and preliminary crystallographic analysis of carboxypeptidase G2 from Pseudomonas sp. strain RS-16 (1991), J. Mol. Biol., 220, 17-18.
[Rowsell 1997] Rowsell, S.; Pauptit, R.A.; Tucker, A.D.; Melton, R.G.; Blow, D.M.; Brick, P. Crystal structure of carboxypeptidase G2, a bacterial enzyme with applications in cancer therapy (1997), Structure, 5, 337-347.
[Niculescu-Duvaz 2003] Niculescu-Duvaz, D.; Niculescu-Duvaz, I.; Friedlos, F.; Martin, J.; Lehouritis, P.; Marais, R.; Springer, C.J. Self-immolative nitrogen mustards prodrugs cleavable by carboxypeptidase G2 (CPG2) showing large cytotoxicity differentials in GDEPT (2003), J. Med. Chem., 46, 1690-1705.
[Buchen 2005] Buchen, S.; Ngampolo, D.; Melton, R.G.; Hasan, C.; Zoubek, A.; Henze, G.; Bode, U.; Fleischhack, G. Carboxypeptidase G2 rescue in patients with methotrexate intoxication and renal failure (2005), Br. J. Cancer, 92, 480-487.
[Davies 2005] Davies, L.C.; Friedlos, F.; Hedley, D.; Martin, J.; Ogilvie, L.M.; Scanlon, I.J.; Springer, C.J. Novel fluorinated prodrugs for activation by carboxypeptidase G2 showing good in vivo antitumor activity in gene-directed enzyme prodrug therapy (2005), J. Med. Chem., 48, 5321-5328.
[Pedone 2006] Pedone, E.; Searle, F.; Brocchini, S. Diethylstilbestrol glutamate as a potential substrate for ADEPT (2006), J. Drug Target., 14, 437-443.
[Friedlos 2008] Friedlos, F.; Lehouritis, P.; Ogilvie, L.; Hedley, D.; Davies, L.; Bermudes, D.; King, I.; Martin, J.; Marais, R.; Springer, C.J. Attenuated Salmonella targets prodrug activating enzyme carboxypeptidase G2 to mouse melanoma and human breast and colon carcinomas for effective suicide gene therapy (2008), Clin. Cancer Res., 14, 4259-4266.
[Jamin 2009] Jamin, Y.; Gabellieri, C.; Smyth, L.; Reynolds, S.; Robinson, S.P.; Springer, C.J.; Leach, M.O.; Payne, G.S.; Eykyn, T.R. Hyperpolarized (13)C magnetic resonance detection of carboxypeptidase G2 activity (2009), Magn. Reson. Med., 62, 1300-1304.
[Goda 2009] Goda, S.K.; Rashidi, F.A.; Fakharo, A.A.; Al-Obaidli, A. Functional overexpression and purification of a codon optimized synthetic glucarpidase (carboxypeptidase G2) in Escherichia coli (2009), Protein J., 28, 435-442.
[Jamin 2014] Jamin, Y.; Eykyn, T.R.; Poon, E.; Springer, C.J.; Robinson, S.P. Detection of the prodrug-activating enzyme carboxypeptidase G2 activity with chemical exchange saturation transfer magnetic resonance (2014), Mol. Imaging Biol., 16, 152-157.
[Al-Qahtani 2019] Al-Qahtani, A.D.; Bashraheel, S.S.; Rashidi, F.B.; OConnor, C.D.; Romero, A.R.; Domling, A.; Goda, S.K. Production of "biobetter" variants of glucarpidase with enhanced enzyme activity (2019), Biomed. Pharmacother., 112, 108725 .
[Jeyaharan 2018] Jeyaharan, D.; Brackstone, C.; Schouten, J.; Davis, P.; Dixon, A.M. Characterisation of the carboxypeptidase G2 catalytic site and design of new inhibitors for cancer therapy (2018), ChemBioChem, 19, 1959-1968 .
[Sadeghian 2018] Sadeghian, I.; Khalvati, B.; Ghasemi, Y.; Hemmati, S. TAT-mediated intracellular delivery of carboxypeptidase G2 protects against methotrexate-induced cell death in HepG2 cells (2018), Toxicol. Appl. Pharmacol., 346, 9-18 .